(E)-4-hydroxynon-2-en-1-ol + NAD(+) = (E)-4-hydroxynon-2-enal + NADH + H(+)
Rhea reaction RHEA:60976

Left side:
- (E)-4-hydroxynon-2-en-1-ol: CHEBI:142617; formula C9H18O2, charge 0; SMILES CCCCCC(O)/C=C/CO
- NAD(+) [NAD(1−)]: CHEBI:57540; formula C21H26N7O14P2, charge -1; SMILES NC(=O)c1ccc[n+]([C@@H]2O[C@H](COP(=O)([O-])OP(=O)([O-])OC[C@H]3O[C@@H](n4cnc5c(N)ncnc54)[C@H](O)[C@@H]3O)[C@@H](O)[C@H]2O)c1
Right side:
- (E)-4-hydroxynon-2-enal: CHEBI:58968; formula C9H16O2, charge 0; SMILES CCCCCC(O)/C=C/C=O
- NADH [NADH(2−)]: CHEBI:57945; formula C21H27N7O14P2, charge -2; SMILES NC(=O)C1=CN([C@@H]2O[C@H](COP(=O)([O-])OP(=O)([O-])OC[C@H]3O[C@@H](n4cnc5c(N)ncnc54)[C@H](O)[C@@H]3O)[C@@H](O)[C@H]2O)C=CC1
- H(+) [hydron]: CHEBI:15378; formula H, charge 1; SMILES [H+]
Reaction SMILES (left to right): CCCCCC(O)/C=C/CO.NC(=O)C1=CC=C[N+]([C@@H]2O[C@H](COP(=O)([O-])OP(=O)([O-])OC[C@H]3O[C@@H](N4C=NC5=C4N=CN=C5N)[C@H](O)[C@@H]3O)[C@@H](O)[C@H]2O)=C1>>[H]C(=O)/C=C/C(O)CCCCC.NC(=O)C1=CN([C@@H]2O[C@H](COP(=O)([O-])OP(=O)([O-])OC[C@H]3O[C@@H](N4C=NC5=C4N=CN=C5N)[C@H](O)[C@@H]3O)[C@@H](O)[C@H]2O)C=CC1.[H+]
Status: approved, chemically balanced.
Gene Ontology function: GO:0004022 alcohol dehydrogenase (NAD+) activity
Comment: Pr X. Pares (PMID:9600267) confirmed for 4-hydroxynonenol/4-hydroxynonenal that the double bond is in position 2 and the configuration is trans.
Specific form of: a primary alcohol + NAD(+) = an aldehyde + NADH + H(+) (RHEA:10736)

Enzymes curated in Swiss-Prot (3 proteins, 3 organisms):
- Homo sapiens (Human): ADH7, All-trans-retinol dehydrogenase [NAD(+)] ADH7 (P40394; physiological direction right-to-left; experimental; PMID:9600267)
- Mus musculus (Mouse): Adh7, All-trans-retinol dehydrogenase [NAD(+)] ADH7 (Q64437; physiological direction right-to-left; by similarity)
- Rattus norvegicus (Rat): Adh7, All-trans-retinol dehydrogenase [NAD(+)] ADH7 (P41682; physiological direction right-to-left; by similarity)

Literature: PMID:9600267
